SOX9: pathway-derived functional interactions
Reactome functional interaction network. Organism: Homo sapiens.

- SOX9 acts on and is inhibited (-) by [activation, inhibition] HDAC1.
- SOX9 is acted on by [expression control] RAD21.
- SOX9 is functionally linked, without direction, to [same complex, same reaction, shared input] NR5A1.
- SOX9 is functionally linked, without direction, to [same complex, shared input] CTNNB1, GATA4, RUNX2.
- SOX9 is functionally linked, without direction, to [same reaction, shared input] SRY.
- SOX9 is functionally linked, without direction, to [same reaction] DMRT1, FGF9, PAX3, SNAI2, ZIC1.